Non-small cell lung cancer
Homo sapiens pathway, WikiPathways WP4255
Classified as: lung cancer pathway; lung cancer; bronchial epithelial cell; lung non-small cell carcinoma; cancer pathway; squamous cell carcinoma; lung large cell carcinoma; lung adenocarcinoma; disease pathway

Non-small cell lung cancer (NSCLC) represents 85% of lung cancer and is defined as any type of epithelial lung cancer that is _not_ small cell carcinoma, including squamous cell (SCC), adeno (AC) and large-cell carcinoma. 
Mutations in NSCLC:
KRAS (mutated in ~29% of NSCLC patients) inactivates its GTPase activity and the p21-RAS protein continuously transmits growth signals to the nucleus. 
Mutations or overexpression of EGFR (~22% of NSCLC patients) leads to increased proliferation. 
The abnormal fusion of EML4-ALK (~5% of NSCLC patients) leads to constitutive ALK activation, which causes cell proliferation, invasion, and inhibition of apoptosis. 
Inactivating mutation of p53 (~50% of NSCLC patients) leads to reduced apoptosis and proliferation. 
The protein encoded by the p16INK4a, CDKN2A, inhibits formation of CDK-cyclin-D complexes by competitive binding of CDK4 and CDK6. p16INK4a is mutated in ~12% of NSCLC patients, which leads to a loss of this inhibitory effect.

RARB is a nuclear retinoic acid receptor whose function is often lost in NSCLC, leading to a loss of cell growth control. 

This pathway was developed based on KEGG. Phosphorylation sites were added based on information from PhosphoSitePlus (R).

Steps of the pathway (the order is not curated; it follows the arrows of the diagram):
1. TGFA binds (EGFR, ERBB2)
2. (EGFR, ERBB2) -> GRB2
3. (EGFR, ERBB2) -> (PLCG1 {P at Tyr1253, P at Tyr783, P at Tyr771}, PLCG2 (LOC105369213))
4. GRB2 -> (SOS1, SOS2)
5. (SOS1, SOS2) -> (HRAS, KRAS, NRAS)
6. (HRAS, KRAS, NRAS) -> (ARAF, BRAF, RAF1)
7. (ARAF, BRAF, RAF1) -> (MAP2K1 {P at Ser222, P at Ser218}, MAP2K2 {P at Ser226, P at Ser222})
8. (MAP2K1 {P at Ser222, P at Ser218}, MAP2K2 {P at Ser226, P at Ser222}) -> (MAPK1 {P at Tyr187, P at Thr185}, MAPK3 {P at Thr202, P at Tyr204})
9. (MAPK1 {P at Tyr187, P at Thr185}, MAPK3 {P at Thr202, P at Tyr204}) -> CCND1 [nucleus] (dashed line)
10. (PLCG1 {P at Tyr1253, P at Tyr783, P at Tyr771}, PLCG2 (LOC105369213)) -> IP3
11. (PLCG1 {P at Tyr1253, P at Tyr783, P at Tyr771}, PLCG2 (LOC105369213)) -> DAG
12. IP3 -> ER
13. ER -> Ca²⁺
14. Ca²⁺ -> (PRKCA, PRKCB, PRKCG)
15. (PRKCA, PRKCB, PRKCG) -> (ARAF, BRAF, RAF1)
16. DAG -> (PRKCA, PRKCB, PRKCG)
17. EGF binds EGFR
18. HGF binds MET
19. MET -> GRB2
20. MET -> (PLCG1 {P at Tyr1253, P at Tyr783, P at Tyr771}, PLCG2 (LOC105369213))
21. MET -> (PIK3CA, PIK3CB, PIK3CD)
22. (PIK3CA, PIK3CB, PIK3CD) -> PIP3
23. PIP3 -> PDPK1 {P at Ser241}
24. PIP3 -> (AKT1 {P at Thr308, P at Ser473}, AKT2 {P at Thr309}, AKT3)
25. PDPK1 {P at Ser241} -> (AKT1 {P at Thr308, P at Ser473}, AKT2 {P at Thr309}, AKT3)
26. (AKT1 {P at Thr308, P at Ser473}, AKT2 {P at Thr309}, AKT3) -| BAD {P at Ser99}
27. (AKT1 {P at Thr308, P at Ser473}, AKT2 {P at Thr309}, AKT3) -| CASP9 {P at Ser196}
28. (AKT1 {P at Thr308, P at Ser473}, AKT2 {P at Thr309}, AKT3) -| FOXO3 {P at Ser253, P at Thr32}
29. VEGFR (KDR) -> KRAS
30. KRAS -> (PIK3CA, PIK3CB, PIK3CD)
31. KRAS -> RASSF1
32. KRAS -> (ARAF, BRAF, RAF1)
33. RASSF1 -| CCND1 (PMID 12024041)
34. CCND1 -> Proliferation (dashed line)
35. FHIT -> CASP8 (dashed line; PMID 17328863)
36. CASP8 -> BID
37. BID -> CYCS [mitochondria]
38. CYCS [mitochondria] -> CASP9
39. CASP9 -> CASP3
40. CASP3 -> Reduced apoptosis Cell-cycle progression (dashed line)
41. (Crizotinib, ceritinib, Alectinib, Brigatinib, Lorlatinib) -| (EML4, ALK)
42. (EML4, ALK) -> (PLCG1 {P at Tyr1253, P at Tyr783, P at Tyr771}, PLCG2 (LOC105369213))
43. (EML4, ALK) -> (PIK3CA, PIK3CB, PIK3CD)
44. (EML4, ALK) -> (HRAS, KRAS, NRAS) (dashed line)
45. (EML4, ALK) -> JAK3
46. JAK3 -> (STAT3, STAT5A {P at Tyr694}, STAT5B)
47. (STAT3, STAT5A {P at Tyr694}, STAT5B) -> Cell survival (dashed line)
48. Crizotinib -| MET
49. (Selpercatinib, Pralsetinib) -| RET
50. RET fusions (KIF5B, KIF5C, KIF5A, RET) -> (HRAS, KRAS, NRAS)
51. Sotorasib -| KRAS
52. RASSF5 is linked to RASSF1
53. RASSF5 -> STK4
54. STK4 -> Reduced apoptosis (dashed line)
55. (Trametinib, Dabrafenib) -| (MAP2K1 {P at Ser222, P at Ser218}, MAP2K2 {P at Ser226, P at Ser222})
56. (Binimetinib, Encorafenib) -| (MAP2K1 {P at Ser222, P at Ser218}, MAP2K2 {P at Ser226, P at Ser222})
57. (BAD {P at Ser99}, CASP9 {P at Ser196}, FOXO3 {P at Ser253, P at Thr32}) -> Anti-apoptosis (dashed line)
58. Selumetinib -| (MAP2K1 {P at Ser222, P at Ser218}, MAP2K2 {P at Ser226, P at Ser222})
59. Retinoic acid -> Retinoic acid [nucleus] (catalysed by (CRABP1, CRABP2); PMID 23322901)
60. Retinoic acid [nucleus] binds (RARB, RXRA, RXRB, RXRG)
61. (RARB, RXRA, RXRB, RXRG) -> Tumor progression [nucleus] (dashed line)
62. CDKN2A/ p16 INK4A [nucleus] -| (CDK4, CDK6, CCND1)
63. (CDK4, CDK6, CCND1) -> RB1 {P at Ser249} [nucleus]
64. DNA damage [nucleus] -> TP53 [nucleus]
65. TP53 [nucleus] -> (BAK1, CDKN1A, BAX, DDB2, GADD45A, GADD45B, GADD45G, POLK) (dashed line)
66. (BAK1, CDKN1A, BAX, DDB2, GADD45A, GADD45B, GADD45G, POLK) -> Uncontrolled proliferation Increased survival Genomic instability [nucleus] (dashed line)
67. (E2F1, E2F2, E2F3) is linked to RB1 {P at Ser249} [nucleus]
68. (E2F1, E2F2, E2F3) -> [G1 to S progression] [nucleus] (dashed line)

Gene products (76): EGF, PIK3CA, CRABP1, EML4, BAK1, TGFA, AKT1, HRAS, KRAS, CDKN1A, BAD, PDPK1, RB1, CDKN2A, RASSF1, EGFR, JAK3, HGF, KIF5B, PRKCA, STK4, RARB, CDK4, TP53, ERBB2, GRB2, SOS1, SOS2, NRAS, ARAF, BRAF, RAF1, MAP2K1, MAP2K2, MAPK1, MAPK3, PLCG1, LOC105369213, PRKCB, PRKCG, PIK3CB, PIK3CD, AKT2, AKT3, CASP9, FOXO3, ALK, STAT3, STAT5A, STAT5B, CCND1, RASSF5, RXRA, RXRB, RXRG, CDK6, E2F1, E2F2, E2F3, BAX, DDB2, GADD45A, GADD45B, GADD45G, POLK, CASP8, FHIT, BID, CASP3, CYCS, CRABP2, KIF5C, KIF5A, RET, MET, KDR

Small molecules: DAG, Crizotinib, PIP3, Binimetinib, Ca²⁺, Trametinib, Retinoic acid, IP3, Dabrafenib, Selumetinib, Selpercatinib, Encorafenib, Pralsetinib, Sotorasib, ceritinib, Alectinib, Brigatinib, Lorlatinib

Linked pathways: Calcium signaling; PI3K-Akt signaling; Ras signaling; G1 to S progression; p53 signaling; Cell cycle
Literature for components:
- Crizotinib: PMID 20979469
- Binimetinib: PMID 38357801
- RASSF1: PMID 17878233
- Trametinib: PMID 29438093
- Dabrafenib: PMID 29438093
- STK4: PMID 15948711
- Selumetinib: PMID 28675058
- Selpercatinib: PMID 39983053
- RASSF5: PMID 15948711
- FHIT: PMID 17328863
- Encorafenib: PMID 38357801
- KIF5A: PMID 29128428
- Pralsetinib: PMID 39983053, 34118197
- Sotorasib: PMID 38375734
- VEGFR (KDR): PMID 19629074
- ceritinib: PMID 38375734
- Alectinib: PMID 38375734
- Brigatinib: PMID 38375734
- Lorlatinib: PMID 38375734
References:
- Riely GJ et al. (2024) A plain language summary of the PHAROS study: the combination of encorafenib and binimetinib for people with BRAF V600E-mutant metastatic non-small-cell lung cancer. Future Oncol. PMID 38357801
- Donninger H et al. (2007) The RASSF1A tumor suppressor. J Cell Sci. PMID 17878233
- Odogwu L et al. (2018) FDA Approval Summary: Dabrafenib and Trametinib for the Treatment of Metastatic Non-Small Cell Lung Cancers Harboring BRAF V600E Mutations. Oncologist. PMID 29438093
- Gautschi O et al. (2025) Selpercatinib in RET Fusion-Positive Non-Small Cell Lung Cancer: Final Safety and Efficacy, Including Overall Survival, From the LIBRETTO-001 Phase I/II Trial. J Clin Oncol. PMID 39983053
- Connolly RM et al. (2013) Molecular pathways: current role and future directions of the retinoic acid pathway in cancer prevention and treatment. Clin Cancer Res. PMID 23322901
- Soda M et al. (2007) Identification of the transforming EML4-ALK fusion gene in non-small-cell lung cancer. Nature. PMID 17625570
- Xu J et al. (2024) Advancements in NSCLC: From Pathophysiological Insights to Targeted Treatments. Am J Clin Oncol. PMID 38375734
- (2017) AACR Project GENIE: Powering Precision Medicine through an International Consortium. Cancer Discov. PMID 28572459
- Kwak EL et al. (2010) Anaplastic lymphoma kinase inhibition in non-small-cell lung cancer. N Engl J Med. PMID 20979469
- Gainor JF et al. (2021) Pralsetinib for RET fusion-positive non-small-cell lung cancer (ARROW): a multi-cohort, open-label, phase 1/2 study. Lancet Oncol. PMID 34118197
- Hornbeck PV et al. (2015) PhosphoSitePlus, 2014: mutations, PTMs and recalibrations. Nucleic Acids Res. PMID 25514926
- . PMID 15948711
- KEGG Non-small cell lung cancer https://www.kegg.jp/dbget-bin/www_bget?pathway+map05223. KEGG Pathway map05223
- Sasaki T et al. (2010) The biology and treatment of EML4-ALK non-small cell lung cancer. Eur J Cancer. PMID 20418096
- Deng WG et al. (2007) Induction of apoptosis by tumor suppressor FHIT via death receptor signaling pathway in human lung cancer cells. Biochem Biophys Res Commun. PMID 17328863
- Shivakumar L et al. (2002) The RASSF1A tumor suppressor blocks cell cycle progression and inhibits cyclin D1 accumulation. Mol Cell Biol. PMID 12024041
- . PMID 29128428
- Casaluce F et al. (2017) Selumetinib for the treatment of non-small cell lung cancer. Expert Opin Investig Drugs. PMID 28675058
- Jänne PA et al. (2009) Factors underlying sensitivity of cancers to small-molecule kinase inhibitors. Nat Rev Drug Discov. PMID 19629074